Pathway: D-alanine degradation
Organism: Burkholderia orbicola (strain MC0-3)

Class: Amino-acid degradation

Sub-pathway: NH(3) and pyruvate from D-alanine
Step 1 of 1: D-amino acid dehydrogenase, gene dadA (Bcenmc03_1023), UniProt B1JXT8, EC 1.4.99.-
  a D-alpha-amino acid + A + H2O = a 2-oxocarboxylate + AH2 + NH4(+) [RHEA:18125]
  Cofactors: FAD
